Mirlet7c-2 (MGI:MGI:3619050)
Organism: Mus musculus
Type: Gene Ontology causal activity model

Annotated activities:
- Mirlet7c-2 acts causally upstream of or within miRNA-mediated post-transcriptional gene silencing (occurs in forelimb bud) [PMID 15361871]
- Mirlet7c-2 acts causally upstream of or within embryo implantation [PMID 18556655]
- Mirlet7c-2 acts causally upstream of or within long-term synaptic potentiation [PMID 25858512]
- Mirlet7c-2 acts causally upstream of or within mRNA catabolic process [PMID 22844247]
Other statements:
- Mirlet7c-2 (part of RISC complex) [PMID 23185045]